The Cytohemolysin (CHL) Family (TC 1.C.14)

Transporter Classification Database family. Class 1: Channels/Pores; subclass 1.C: Pore-Forming Toxins (Proteins and Peptides). Superfamily: Aerolysin Superfamily.

The CHL family consists of hemolytic cytotoxins from various species of Vibrio, Aeromonas and Listonella. The proteins act on a variety of target animal cells such as enterocytes and immune cells. During secretion of the V. cholerae cytolysin, the N-terminal 25 residue leader peptide is cleaved off yielding an extracellular 79 kDa procytolysin which must be proteolytically activated. Removal of an N-terminal 14 kDa fragment of the procytolysin followed by further proteolytic cleavage in the C-terminal region yields an active 50 kDa species which oligomerizes in the presence of cholesterol-sphingolipid-containing membranes to generate a transmembrane water-filled pore of about 1.5 nm diameter. The complex is probably a homoheptamer (Olson & Gonaux, 2005). This family is distantly related to the αHL family (#1.C.3) of heptameric toxins from Gram-positive bacteria.

Vibrio cholerae cytolysin (VCC; 1.C.14.1.1) is an oligomerizing pore-forming toxin that is related to cytolysins of many other Gram-negative organisms. VCC contains six cysteine residues, of which two are present in free sulphydryl form. Two intramolecular disulphide bonds are present, and one is essential for correct folding of protoxin. The pore-forming domain starts at residue 311, and forms a β-barrel in the assembled oligomer with the subsequent odd-numbered residues facing the lipid bilayer and even-numbered residues facing the lumen. The pore-forming domain of VCC is homologous to the β-barrel-forming sequence of staphylococcal cytolysins (TC# 1.C.3) (Valeva et al., 2005). The crystal structure of the heptamer reveals common features among disparate pore-forming toxins (De and Olson, 2011). A ring of tryptophan residues forms the narrowest constriction in the transmembrane channel reminiscent of the phenylalanine clamp identified in anthrax protective antigen (Krantz et al., 2005).

Vibrio cholerae cytolysin (VCC) is essential for high enterotoxicity and apoptosis induction (Saka et al., 2007). The crystal structure of the protoxin has been reported (1 XEZ_A) (Olson & Gonaux, 2005). Formation of an oligomeric Vibrio cholerae cytolysin (VCC) prepore may precede membrane insertion of the pore-forming amino acid sequence (Löhner et al., 2009). Pore formation by VCC follows the same archetypical pathway as beta-barrel cytolysins of gram-positive organisms such as staphylococcal alpha-toxin. Unfolding distinguishes the Vibrio cholerae cytolysin precursor from the mature form of the toxin (Paul and Chattopadhyay, 2011). Membrane pore formation by VCC involves four key steps: (i) membrane binding, (ii) formation of a pre-pore oligomeric intermediate, (iii) membrane insertion of the pore-forming motifs, and (iv) formation of the functional transmembrane pore, determined in part by the pH (Rai et al. 2015).

VCC) exhibits lectin-like activity by interacting with β1-galactosyl-terminated glycoconjugates. Apart from the cytolysin domain, VCC harbors two lectin-like domains: the β-Trefoil and the β-Prism domains. Rai et al (2012) showed that the β-Prism domain of VCC acts as the structural scaffold to determine the lectin activity of the protein toward β1-galactosyl-terminated glycoconjugates, and the presence of the β-Prism domain-mediated lectin activity is crucial for an efficient interaction of the toxin toward the target cells. Such lectin activity may regulate oligomerization of the membrane-bound toxin.

The HlyA monomer self-assembles on the target cell surface to the more stable beta-barrel amphipathic heptamer which inserts into the membrane bilayer to form a diffusion channel. Deletion of the 15-kDa beta-prism lectin domain at the C-terminus generates a 50-kDa hemolysin variant (HlyA50) with approximately 1000-fold decrease in hemolytic activity. Because functional differences are eventually dictated by structural differences, Dutta et al. (2009) determined three-dimensional structures of 65 and 50-kDa HlyA oligomers using cryo-electron microscopy and single particle methods. Their study shows that the HlyA oligomer has 7-fold symmetry, but the HlyA50 oligomer is an asymmetric molecule. The HlyA oligomer has bowl-like, arm-like and ring-like domains. Although a central channel is present in both HlyA and HlyA50 oligomers, they differ in pore-size as well as in shapes of the molecules and channel.

Vibrio vulnificus is an etiological agent causing systemic infections in immunocompromised humans and cultured eels (Miyoshi et al., 2011). It produces a hemolytic toxin consisting of the cytolysin domain and the lectin-like domain. For hemolysis, the lectin (ricin) domain specifically binds to cholesterol in the erythrocyte membrane. The toxin assembles on the membrane, and the cytolysin domain is essential for formation of a hollow oligomer. A three-dimensional structure model revealed that the two domains connect linearly, and the C-terminus is located near to the joint of the two domains. Insertion of amino acyl residues between these domains caused inactivation of the toxin, and deletions, substitutions or additions of residue also reduce activity. However, the cholesterol-binding ability was not affected by the mutations.

The generalized transport reaction catalyzed by members of the CHL family is:

Ions and solutes (in) ions and solutes (out)